MNXR203603: reaction in the MetaNetX namespace

Reaction: S-adenosyl-L-homocysteine + 10-hydroxy-13-deoxydaunorubicin + H(+) = S-adenosyl-L-methionine + 10-hydroxy-13-deoxycarminomycin
Mass and charge balanced.

The same reaction in each source database:
- Rhea 82583: 10-hydroxy-13-deoxycarminomycin + S-adenosyl-L-methionine = 10-hydroxy-13-deoxydaunorubicin + S-adenosyl-L-homocysteine + H(+)
